Pathway figure: NFKB and STAT3 signaling in glioma: targets for future therapies
Paper: NF-κB and STAT3 signaling in glioma: targets for future therapies. George P Atkinson, et al. Expert Rev Neurother. ;10(4):10.1586/ern.10.21. PMC3886813, F1
Text mining of the figure suggests these Homo sapiens genes: RHD, RELB, AR

Caption: (A) The structure of NFkB proteins. NF-κB proteins are defined by a C-terminal RHD, which can be activated by phosphorylation. p65, RelB and c-Rel contain TAD, which can activate NF-κB target genes. p100 and p105 lack TADs but contain AR domains and N-terminal DDs. RelB also contains a LZ. (B) TNF-α is one of the most potent activators of NF-κB,and is produced in the CNS by microglia, astrocytes, endothelial cells and some neurons. TNF-α binds to the TNF-α receptor and activates the IKK kinase, which consists of three subunits: α, β and γ. IKK phosphorylates (yellow circles) the inhibitory protein IκBα and targets this protein for Ub mediated degradation. The liberated NF-κB dimer translocates into the nucleus, undergoes phosphorylation (yellow circle) and/or acetylation (green circle), and binds to κB elements in the promoters of target genes to regulate gene expression.AR: Ankyrin repeat; DD: Death domain; IKK: IκB kinase; LZ: Leucine zipper domain; RHD: Rel homology domain; TAD: Transactivation domains; Ub: Ubiquitin.
